MNXR155823: Dehydrosqualene desaturase 2

Reaction: All-trans-4,4'-diapo-zeta-carotene (MNXM1091940) + FAD (MNXM1364149) = All-trans-4,4'-diaponeurosporene (MNXM1091941) + FADH2 (MNXM1105762)
Not balanced or not checked.
Compounds:
- All-trans-4,4'-diapo-zeta-carotene (MNXM1091940; biggM:44dpc)
- FAD (MNXM1364149; chebi:57692), C27H33N9O15P2, charge 0, SMILES CC1=CC2=C(C=C1C)N(C[C@H](O)[C@H](O)[C@H](O)COP(=O)(O)OP(=O)(O)OC[C@H]1O[C@@H](N3C=NC4=C3N=CN=C4N)[C@H](O)[C@@H]1O)C1=NC(=O)NC(=O)C1=N2
- All-trans-4,4'-diaponeurosporene (MNXM1091941; biggM:44dpnp)
- FADH2 (MNXM1105762; chebi:58307), C27H33N9O15P2, charge -2, SMILES CC1=CC2=C(C=C1C)N(C[C@H](O)[C@H](O)[C@H](O)COP(=O)([O-])OP(=O)([O-])OC[C@H]1O[C@@H](N3C=NC4=C3N=CN=C4N)[C@H](O)[C@@H]1O)C1=C(N2)C(=O)NC(=O)N1

The same reaction in each source database:
- BiGG DHSQDS3 (Dehydrosqualene desaturase 2): Flavin adenine dinucleotide reduced + All-trans-4,4'-diaponeurosporene = Flavin adenine dinucleotide oxidized + H+ + All-trans-4,4'-diapo-zeta-carotene
